RFT1 (Homo sapiens): relations recorded in Comparative Toxicogenomics Database
Pathway Commons computed the links between genes from records about chemicals. Many just mean that two genes share a chemical or a treatment in the cited papers.

RFT1 has its expression controlled by INS [PMID 28628672].
RFT1 is affected by (-)-epigallocatechin 3-gallate [PMID 22079256]; 3-isobutyl-1-methyl-7H-xanthine [PMID 28628672]; N(alpha)-methyl-L-tryptophan [PMID 31054353]; Resveratrol [PMID 23557933]; acrylamide [PMID 32763439]; bisphenol F [PMID 28628672]; cobalt dichloride [PMID 19320972]; copper(II) sulfate [PMID 19549813]; cyclosporin A [PMID 27989131]; dexamethasone [PMID 28628672]; indometacin [PMID 28628672]; ivermectin [PMID 32959892]; ketoconazole [PMID 36621641]; malathion [PMID 37047231]; methyl methanesulfonate [PMID 23649840]; methylarsonous acid [PMID 24625837]; potassium chromate [PMID 22079256]; sodium dodecyl sulfate [PMID 31734321]; urethane [PMID 28818685]; valproic acid [PMID 29154799].